Gluconeogenesis in Pan troglodytes (Chimpanzee)

Class: Carbohydrate biosynthesis

Member: Triosephosphate isomerase, gene TPI1, UniProt P60175, EC 5.3.1.1, 4.2.3.3
  dihydroxyacetone phosphate = methylglyoxal + phosphate [RHEA:17937]
  D-glyceraldehyde 3-phosphate <=> dihydroxyacetone phosphate [RHEA:18585]
  Location: Cytoplasm
  Evidence for the pathway: by sequence model
